methylthioribose-1-phosphate (cpd02574) in ModelSEED biochemistry

formula C6H11O7PS, charge -2, mass 259.0; SMILES CSC[C@H]1O[C@H](OP(=O)([O-])[O-])[C@H](O)[C@@H]1O; InChIKey JTFITTQBRJDSTL-KVTDHHQDSA-L

Synonyms: 1-PMTR; 1-phospho-5-S-methylthio-alpha-D-ribofuranoside; 1-phospho-5-S-methylthioribose; 1-phosphomethylthioribose; 5-MTR-1-P; 5-Methylthio-5-deoxy-D-ribose1-phosphate; 5-S-methyl-1-O-phosphonato-5-thio-alpha-D-ribofuranose; 5-methylthio-D-ribose-1-phosphate

KEGG C04188; MetaCyc CPD-444; ChEBI 58533; BiGG 5mdr1p

Formed in:
- Phosphate + 5-Methylthioadenosine <=> Adenine + methylthioribose-1-phosphate (rxn01022, EC 2.4.2.28)
- ATP + 5-Methylthio-D-ribose <=> ADP + H+ + methylthioribose-1-phosphate (rxn02894, EC 2.7.1.100)
- Phosphate + 5'-S-Methyl-5'-thioinosine <=> HYXN + methylthioribose-1-phosphate (rxn16511, EC 2.4.2.44)
Consumed in:
- methylthioribose-1-phosphate <=> methylthioribulose-1-phosphate (rxn03057, EC 5.3.1.23)